# NiaR regulon

Organism: Streptococcus pneumoniae TIGR4
Source: RegPrecise 3
Regulator type: Transcription factor
Regulation mode: repressor
Size: 3 genes in 3 operons
Method: comparative genomics reconstruction; positions are relative to the first gene's start codon

Regulated operons:
Operon pnuC
  Site: TTTTACTGTAAAGACAGTTGAC at -188 (score 4.5)
  pnuC (SP_1859): Ribosyl nicotinamide transporter, PnuC-like
Operon niaX
  Site: TACTAGTGTATATGCAGTTAAA at 20 (score 6.2)
  niaX (SP_1233): Substrate-specific component NiaX of predicted niacin ECF transporter
Operon nadC
  Sites: TACAATTGTCTTGACAATTGTC at -134 (score 6); GACAATTGTCTTGACACTTGTT at -122 (score 5.7)
  nadC (SP_2016): Quinolinate phosphoribosyltransferase [decarboxylating] (EC 2.4.2.19)

Biological process: NAD biosynthesis
Effector: Niacin
Regulator family: NiaR
Regulator locus tag: SP_1234
Regulog: NiaR - Streptococcaceae
